Compound: L-Firefly luciferyl-CoA
KEGG compound C21772

Properties
- Formula: C32H42N9O18P3S3
- Exact mass: 1029.1023
- Mol weight: 1029.85

Reactions
- ATP + L-Firefly luciferin + CoA <=> AMP + Diphosphate + L-Firefly luciferyl-CoA (R11926, EC 6.2.1.52)

Cross-references
- PubChem: 354264361
